Enzyme: undecaprenyl-phosphate galactose phosphotransferase
EC 2.7.8.6
Class: Transferases > Transferring phosphorus-containing groups > Transferases for other substituted phosphate groups
Systematic name: UDP-alpha-D-galactose:undecaprenyl-phosphate galactose phosphotransferase
Also called: poly(isoprenol)-phosphate galactose phosphotransferase; poly(isoprenyl)phosphate galactosephosphatetransferase; undecaprenyl phosphate galactosyl-1-phosphate transferase; UDP-galactose:undecaprenyl-phosphate galactose phosphotransferase

## Reaction
- UDP-alpha-D-galactose + undecaprenyl phosphate = UMP + alpha-D-galactosyl-diphosphoundecaprenol

## Reactions in KEGG
- UDP-alpha-D-galactose + di-trans,poly-cis-Undecaprenyl phosphate <=> UMP + alpha-D-Galactosyl-diphosphoundecaprenol (R01535)

## Substrates
- UDP-alpha-D-galactose; undecaprenyl phosphate

## Products
- UMP; alpha-D-galactosyl-diphosphoundecaprenol

## Orthologs
- undecaprenyl-phosphate galactose phosphotransferase (rfbP, K00996)

## History
- EC 2.7.8.6 created 1972

## References
- Osborn MJ and Tze-Yuen RY. Biosynthesis of bacterial lipopolysaccharide. VII. Enzymatic formation of the first intermediate in biosynthesis of the O-antigen of Salmonella typhimurium. J Biol Chem 243:5145-52 (1968) PMID:4878433
- Wright A et al. Characterization of a polyisoprenoid compound functional in O-antigen biosynthesis. Proc Natl Acad Sci U S A 57:1798-803 (1967) PMID:4291948
